Candidate Homo sapiens genes, from OCR of the figure and alias matching: CDC25B, MSLN, CDC25C, TP53, CDC25A, CHEK1

Caption: The role of the Wee-1 pathway in regulating mitotic progression in response to DNA damage through regulation of mitosis promoting factor (MPF).
Paper: Editorial on “targeting Wee1 for the treatment of pediatric high-grade gliomas”. Arnab Chakravarti. Neuro Oncol. 2014 Mar;16(3):325-325. PMC3922530, Fig. 1
Pathway figure: The role of the Wee-1 pathway in regulating mitotic progression in response to DNA damage through regulation of mitosis promoting factor (MPF)
